Pyridoxine 5'-phosphate synthase (gene PDXJ, UniProt Q2GG30, HMDBP13001); also called PNP synthase

Organism: Ehrlichia chaffeensis str. Arkansas
EC: 2.6.99.2
Specific function: Catalyzes the complicated ring closure reaction between the two acyclic compounds 1-deoxy-D-xylulose-5-phosphate (DXP) and 3-amino-2-oxopropyl phosphate (1-amino-acetone-3-phosphate or AAP) to form pyridoxine 5'-phosphate (PNP) and inorganic phosphate.
Domains: PdxJ (PF03740)

Associated metabolites:
D-Erythrose

Pathways:
Biosynthesis of cofactors (map01240); pyridoxine 5'-phosphate biosynthesis; Vitamin B6 metabolism (map00750)

Gene Ontology:
Biological process: pyridoxine biosynthetic process
Cellular component: cytoplasm
Molecular function: pyridoxine 5'-phosphate synthase activity

References:
PMID 16482227